A lipid-related gene of Homo sapiens (LIPID MAPS Proteome Database).

EC Number: 3.1.3.36
Summary: The protein encoded by this gene is an inositol 1,4,5-trisphosphate (InsP3) 5-phosphatase. InsP3 5-phosphatases hydrolyze Ins(1,4,5)P3, which mobilizes intracellular calcium and acts as a second messenger mediating cell responses to various stimulation. Studies of the mouse counterpart suggest that this protein may hydrolyze phosphatidylinositol 3,4,5-trisphosphate and phosphatidylinositol 3,5-bisphosphate on the cytoplasmic Golgi membrane and thereby regulate Golgi-vesicular trafficking. Mutations in this gene cause Joubert syndrome; a clinically and genetically heterogenous group of disorders characterized by midbrain-hindbrain malformation and various associated ciliopathies that include retinal dystrophy, nephronophthisis, liver fibrosis and polydactyly.[provided by RefSeq, Feb 2011]
Catalytic Activity: 1-phosphatidyl-1D-myo-inositol 4,5- bisphosphate + H(2)O = 1-phosphatidyl-1D-myo-inositol 4-phosphate + phosphate.
Disease: Joubert syndrome 1 (JBTS1) [MIM
Disease: Mental retardation, truncal obesity, retinal dystrophy, and micropenis (MORMS) [MIM
Enzyme Regulation: Active in the presence of octyl-glucoside or Triton X-100, but completely inhibited by CTAB.
Function: Converts phosphatidylinositol 3,4,5-trisphosphate (PtdIns 3,4,5-P3) to PtdIns-P2, and phosphatidylinositol 4,5- bisphosphate to phosphatidylinositol 4-phosphate. Specific for lipid substrates, inactive towards water soluble inositol phosphates.
Similarity: Belongs to the inositol 1,4,5-trisphosphate 5- phosphatase type IV family.
Subcellular Location: Cytoplasm, cytoskeleton, cilium axoneme {ECO
Subunit: Interacts (when prenylated) with PDE6D; this is important for normal location in cilia.
Tissue Specificity: Detected in brain, heart, pancreas, testis and spleen.
KEGG pathways: Inositol phosphate metabolism; Metabolic pathways
Reactome pathways: PI Metabolism; Synthesis of PIPs at the Golgi membrane
GO function: inositol-polyphosphate 5-phosphatase activity (TAS); phosphatidylinositol-4,5-bisphosphate 5-phosphatase activity (IEA)
GO process: inositol phosphate dephosphorylation (IEA); phosphatidylinositol biosynthetic process (TAS); phosphatidylinositol dephosphorylation (IEA); phospholipid metabolic process (TAS); small molecule metabolic process (TAS)
GO component: axoneme (IDA); cytoskeleton (IEA); cytosol (TAS); Golgi membrane (IEA)
Domains: Endonuclease/exonuclease/phosphatase; Inositol polyphosphate-related phosphatase

The entry described above is INPP5E, inositol polyphosphate-5-phosphatase, 72 kDa (Homo sapiens).